MIBiG BGC0002935: pyritide A1, pyritide A2

Organism: Micromonospora rosaria strain DSM 803 (NCBI taxon 47874)
Biosynthetic class: ribosomal, RiPP (RiPP type Thiopeptide; Pyritides are a recent expansion of thiopeptides. While these compounds aren't thiopeptides, almost all other pyritides are thiopeptides and thus thiopeptide is the closest category to choose here as the "sub-class". Additionally, the peptidase is also the pyridine synthase.; peptidases mroD; precursor peptide WP_157527607.1, core SGWLGSWVI; precursor peptide WP_157527609.1, core SGFFGRSWLI)
Locus: LRQV01000076.1, positions 6809-12029. Evidence linking the locus to the compound: Enzymatic assays [doi:10.1021/acs.orglett.0c02699]; In vitro expression [doi:10.1021/jacs.2c02824]
Annotation: completeness complete, quality high, entry retired (validation failed).

Compounds
pyritide A1: C49H60N10O9, 932.4500 Da; class Macrocyclic; moieties trisubstituted pyridine; SMILES O=C(N[C@H](C(N[C@H](C(N[C@H](C(O)=O)[C@@H](C)CC)=O)C(C)C)=O)CC1=CNC2=C1C=CC=C2)C3=NC(CNC([C@@H](N4)CC(C)C)=O)=C(C(NCC(N[C@@H](CC5=CNC6=C5C=CC=C6)C4=O)=O)=O)C=C3; structure evidence: Total synthesis [doi:10.1021/acs.orglett.0c02699]; Mass spectrometry [doi:10.1021/acs.orglett.0c02699]; MS/MS [doi:10.1021/acs.orglett.0c02699]; NMR [doi:10.1021/acs.orglett.0c02699]
pyritide A2: C57H71N13O10, 1097.5400 Da; class Macrocyclic; moieties trisubstituted pyridine; SMILES O=C(N[C@H](C(N[C@@H](CC(C)C)C(N[C@H](C(O)=O)[C@@H](C)CC)=O)=O)CC1=CNC2=C1C=CC=C2)C3=NC(C(CCCNC(N)=N)NC4=O)=C(C(NCC(N[C@@H](CC5=CC=CC=C5)C(N[C@@H](CC6=CC=CC=C6)C(NC4)=O)=O)=O)=O)C=C3; structure evidence: NMR [doi:10.1021/acs.orglett.0c02699]; Mass spectrometry [doi:10.1021/acs.orglett.0c02699]; MS/MS [doi:10.1021/acs.orglett.0c02699]

Annotated genes
mroD (WP_067368384.1): pyridine synthase
mroB (WP_067368389.1): dehydratase: glutamylation
mroC (WP_083978639.1): dehydratase: elimination
WP_157527607.1: precursor
WP_157527609.1: precursor

Enzyme order: MroA1 -> MroB+MroC -> MroD => Pyritide A1 [doi:10.1021/acs.orglett.0c02699, doi:10.1021/jacs.2c02824]
Enzyme order: MroA2 -> MroB+MroC -> MroD => Pyritide A2 [doi:10.1021/acs.orglett.0c02699, doi:10.1021/jacs.2c02824]

References: doi:10.1021/acs.orglett.0c02699, doi:10.1021/jacs.2c02824